Protein: Stk3 (serine/threonine kinase 3)
Species: Mus musculus
Database: PhosphoSitePlus regulatory sites
Protein type: Autophagy; EC 2.7.11.1; KINASE; Kinase, protein; Protein kinase, STE; Protein kinase, Ser/Thr (non-receptor)
UniProt: Q9JI10

Modified sites with a known effect (1):
- Y81 phosphorylation: MQQCDSPyVVKYYGS | domain Pkinase | function: molecular association, regulation | process: apoptosis, induced | protein binding: MST2 (induced); RAF1 (disrupted) | PMID 22590567
